microRNA: hsa-miR-3658
Species: Homo sapiens
Database: miRTarBase
Content: experimentally tested microRNA to target interactions; genes are those of the organism named

Repressed targets with strong evidence (1):
- POU5F1 (POU class 5 homeobox 1): Luciferase reporter assay, qRT-PCR, Western blotting (site CCCACAUCAUGUAUCACUUUUUUCUUAAA); PMID 32478824

Weak evidence from HITS-CLIP, PMID 19536157 (3):
- NLN (neurolysin)
- TLR4 (toll like receptor 4)
- LDLRAD4 (low density lipoprotein receptor class A domain containing 4)

Weak evidence from HITS-CLIP, PMID 23313552 (11):
C6orf62, DGS2, LIFR, MAP1LC3B, PRKAA2, PRKAR1A, SLC16A9, SNX4, SSR2, STK38, VBP1

Weak evidence from HITS-CLIP, PMID 23824327 (15):
- UGT8 (UDP glycosyltransferase 8)
- LEFTY2 (left-right determination factor 2)
- LRIF1 (ligand dependent nuclear receptor interacting factor 1)
- ARPC1B (actin related protein 2/3 complex subunit 1B)
- ARHGAP12 (Rho GTPase activating protein 12)
- B3GNT7 (UDP-GlcNAc:betaGal beta-1,3-N-acetylglucosaminyltransferase 7)
- ABI2 (abl interactor 2)
- RPP40 (ribonuclease P/MRP subunit p40)
- HSD3B1 (hydroxy-delta-5-steroid dehydrogenase, 3 beta- and steroid delta-isomerase 1)
- SLC25A20 (solute carrier family 25 member 20)
- COX7B (cytochrome c oxidase subunit 7B)
- WWC2 (WW and C2 domain containing 2)
- NLRP12 (NLR family pyrin domain containing 12)
- SHOX2 (SHOX homeobox 2)
- ZNF347 (zinc finger protein 347)

Weak evidence from HITS-CLIP, PMID 27418678 (12):
- CLPB (ClpB family mitochondrial disaggregase)
- ZNF395 (zinc finger protein 395)
- MCM8 (minichromosome maintenance 8 homologous recombination repair factor)
- PSPH (phosphoserine phosphatase)
- GDE1 (glycerophosphodiester phosphodiesterase 1)
- LEP (leptin)
- PSMB9 (proteasome 20S subunit beta 9)
- FZD3 (frizzled class receptor 3)
- SLC38A7 (solute carrier family 38 member 7)
- GSKIP (GSK3B interacting protein)
- NFKBIB (NFKB inhibitor beta)
- NFATC2IP (nuclear factor of activated T cells 2 interacting protein)

Weak evidence from PAR-CLIP, HITS-CLIP, PMID 21572407 (1):
- ACSL4 (acyl-CoA synthetase long chain family member 4)

Weak evidence from PAR-CLIP, PMID 20371350 (19):
NCAM2, ACTG1, FIGNL1, GXYLT1, CREB3L2, UBE2V2, PAPOLG, AUTS8, ARL6IP1, EIF2AK4, SOX4, RACGAP1, PBX2P1, SMAD5, TMCC1, SETD5, UBN2, HSPA4, HS6ST1

Weak evidence from PAR-CLIP, PMID 21572407 (19):
CEP350, EIF4G2, EPB41L4B, INSIG1, ISG20L2, ISOC1, KLHL28, NUTF2, PDCD4, PLS3, PPIC, RLIM, SPCS3, TNFAIP3, TNRC6B, TVP23C, USP38, VAT1, ZNF529

Weak evidence from PAR-CLIP, PMID 22012620 (17):
- SCARB2 (scavenger receptor class B member 2)
- PCNP (PEST proteolytic signal containing nuclear protein)
- KPNA2 (karyopherin subunit alpha 2)
- ADIPOR2 (adiponectin receptor 2)
- PRORP (protein only RNase P catalytic subunit)
- TGOLN2 (trans-golgi network protein 2)
- BKGD (beta-keto-L-gulonate decarboxylase)
- IRF2 (interferon regulatory factor 2)
- GDPD1 (glycerophosphodiester phosphodiesterase domain containing 1)
- PROSER2 (proline and serine rich 2)
- ANP32E (acidic nuclear phosphoprotein 32 family member E)
- MBL2 (mannose binding lectin 2)
- RBM47 (RNA binding motif protein 47)
- CLCC1 (chloride channel CLIC like 1)
- CLEC4D (C-type lectin domain family 4 member D)
- CBY1 (chibby 1, beta catenin antagonist)
- TOMM20 (translocase of outer mitochondrial membrane 20)

Weak evidence from PAR-CLIP, PMID 22100165 (13):
MTNAP1 TMEM167A RREB1 ZBTB10 PIAS2 NINJ1 LBR BTBD7 CNBP AKR1D1 TENM1 CEP55 SCRN1

Weak evidence from PAR-CLIP, PMID 23446348 (8):
- ABHD13 (abhydrolase domain containing 13)
- BTG3 (BTG anti-proliferation factor 3)
- CEP97 (centrosomal protein 97)
- H3C2 (H3 clustered histone 2)
- MBTD1 (mbt domain containing 1)
- MIER3 (MIER family member 3)
- YOD1 (YOD1 deubiquitinase)
- ZNF354B (zinc finger protein 354B)

Weak evidence from PAR-CLIP, PMID 23592263 (17):
- ZNF844 (zinc finger protein 844)
- YTHDF1 (YTH N6-methyladenosine RNA binding protein F1)
- TRIB1 (tribbles pseudokinase 1)
- APOBEC3F (apolipoprotein B mRNA editing enzyme catalytic subunit 3F)
- GTF2A1 (general transcription factor IIA subunit 1)
- ARL5B (ARF like GTPase 5B)
- PTEN (phosphatase and tensin homolog)
- LIN54 (lin-54 DREAM MuvB core complex component)
- MTFR1 (mitochondrial fission regulator 1)
- MYLIP (myosin regulatory light chain interacting protein)
- PAQR5 (progestin and adipoQ receptor family member 5)
- ARID5B (AT-rich interaction domain 5B)
- KLF3 (KLF transcription factor 3)
- TAOK1 (TAO kinase 1)
- CDKN1B (cyclin dependent kinase inhibitor 1B)
- WAC (WW domain containing adaptor with coiled-coil)
- AKIRIN1 (akirin 1)

Weak evidence from PAR-CLIP, PMID 24398324 (3):
FAM91A1, BRD3, STARD13

Weak evidence from PAR-CLIP, PMID 26701625 (9):
- PIK3R1 (phosphoinositide-3-kinase regulatory subunit 1)
- DCUN1D5 (defective in cullin neddylation 1 domain containing 5)
- IFNLR1 (interferon lambda receptor 1)
- DDX11 (DEAD/H-box helicase 11)
- ITPRID2 (ITPR interacting domain containing 2)
- MDM2 (MDM2 proto-oncogene)
- SETD2 (SET domain containing 2, histone lysine methyltransferase)
- COX6C (cytochrome c oxidase subunit 6C)
- GNAQ (G protein subunit alpha q)

Weak evidence from PAR-CLIP, PMID 27292025 (5):
- CLDN12 (claudin 12)
- MPPE1 (metallophosphoesterase 1)
- TCP1 (t-complex 1)
- NCOA4 (nuclear receptor coactivator 4)
- B3GALNT2 (beta-1,3-N-acetylgalactosaminyltransferase 2)
